Complex: Beta-3 adrenergic receptor-GNAS complex
Organism: Mammalia
Source: CORUM 5.0

Subunits:
- ADRB3
- GNAS